FKBP5
Type: protein
Organism: Homo sapiens
Identifier: Q13451
Protein name: Peptidyl-prolyl cis-trans isomerase FKBP5

Curated causal relations that act on it:
1. SRMS (Tyrosine-protein kinase Srms) destabilizes FKBP5 by phosphorylation at Tyr54 (PMIGDKVyVHYKGKL).
  Evidence (PMID 34077419; Homo sapiens, HeLa cell): SRMS binds FKBP51 and phosphorylates tyrosine 54. Under nutrient-replete conditions, SRMS phosphorylates the PHLPP scaffold FK506-binding protein 51 (FKBP51), disrupts the FKBP51-PHLPP complex, and promotes FKBP51 degradation through the ubiquitin-proteasome pathway.
2. MECP2 (Methyl-CpG-binding protein 2) represses the expression of FKBP5 by transcriptional regulation.
  Evidence (PMID 16002417; Mus musculus): These results are compatible with the hypothesis that MeCP2 associates with the Sgk and Fkbp5 promoters and has a repressive effect that is over-ridden by elevated glucocorticoids in response to stress.